Bilirubin
Oreochromis niloticus, Comparative Toxicogenomics Database, MeSH D001663

Effects on cell and tissue processes:
- [Mannans affects hemoglobin metabolic process] which results in decreased abundance of Bilirubin, in Blood (PMID 32470510)
- [Menthol affects hemoglobin metabolic process] which results in decreased abundance of Bilirubin, in Serum (PMID 32371257)
